Reaction: alpha-Kdo-(2->4)-alpha-Kdo-(2->6)-lipid IVA (E. coli) (MNXM1104740) + Dodecanoyl-[acyl-carrier protein] (MNXM726234) = KDO2-(lauroyl)-lipid4 (MNXM147491) + acyl carrier protein
Not balanced or not checked.

The same reaction in each source database:
- BiGG: Acyl carrier protein + KDO2-(lauroyl)-lipid4 = Dodecanoyl-ACP (n-C12:0ACP) + KDO(2)-lipid IV(A)

Names: Lauroyl acyltransferase to tetra-acyl KDO2 lipid A

Source identifiers: BiGG LAURTRANS
MetaNetX MNXR101017
